ZMYM2
Type: protein
Organism: Homo sapiens
Identifier: Q9UBW7
Protein name: Zinc finger MYM-type protein 2

Curated causal relations that act on it:
PLK1 (Serine/threonine-protein kinase PLK1) down-regulates ZMYM2 by phosphorylation.
  Evidence (PMID 25855382; Homo sapiens): Based on the mechanism of Plk1 mediated degradation of SUZ12 and ZNF198 described in this study (XREF_FIG), we quantified expression levels of Plk1 and HOTAIR RNAs in liver tumors from X/c-myc bitransgenic mice. We interpret these results to mean that HOTAIR facilitates ubiquitination of Plk1 phosphorylated SUZ12 and ZNF198 proteins, thereby accelerating their proteasomal degradation.

PLK1 (Serine/threonine-protein kinase PLK1) destabilizes ZMYM2 by phosphorylation at Ser309 (DSLSPVAsLPKQIFQ), Ser305 (QPGVDSLsPVASLPK), Ser303 (QKQPGVDsLSPVASL).
  Evidence (PMID 25855382): PLK1 and HOTAIR Accelerate Proteasomal Degradation of SUZ12 and ZNF198 during Hepatitis B Virus-Induced Liver Carcinogenesis Similar analyses with ZNF198 identified two clusters of putative Plk1 phosphorylation sites in vitro. A cluster of serine residues at the N-terminus of ZNF198, S303, S305, and S309, and a cluster at the C-terminus, S1056 and S1064. The triple Ser to Ala mutant, S303A/S305A/S309A, consistently exhibited the lowest level of phosphorylation in vitro, in comparison to the double S1056A/S1064A mutant